Possible Homo sapiens genes, matched automatically to the figure's text: WNT10A, CTNNB1, CCND1

Caption: A schematic regulation mechanism of miR-361-3p on lymphoma cell behaviors. miR-361-3p inhibits tumor cell proliferation through the Wnt/B-catenin pathway.
Paper: MicroRNA-361-3p Inhibit the Progression of Lymphoma by the Wnt/β-Catenin Signaling Pathway. Hui Zhou, et al. Cancer Manag Res. 2020;12:12375-12384. PMC7721010, F8
Pathway figure: Schematic regulation mechanism of miR-361-3p on lymphoma cell behaviors
